Pathway figure: The PI3K/mTOR signaling pathway upon stimulation with growth factors, with an emphasis on the phosphoregulation of PRAS40
Paper: Phosphoproteomics Reveals Resveratrol-Dependent Inhibition of Akt/mTORC1/S6K1 Signaling. Anya Alayev, et al. J Proteome Res. 2014 Dec 5;13(12):5734-5742. PMC4258159, F5
Automatic matches of the figure's words to Homo sapiens gene names (unchecked): IRS1, PDK1, TSC2, TSC1, RHEB, MTOR, DEPTOR, EIF4E, EIF4B

Caption: Schematic representation of the PI3K/mTOR signaling pathway upon stimulation with growth factors, with an emphasis on the phosphoregulation of PRAS40.
